ZNF37A: pathway-derived functional interactions
Reactome functional interaction network. Organism: Homo sapiens.

ZNF37A is acted on by [expression control] SIX5.